Candidate Homo sapiens genes, from OCR of the figure and alias matching: BIN2, MYC, SNRK

Caption: Regulatory mechanisms of hormone biosynthesis and signaling under high temperature. Elevated temperatures modulate plant hormone pathways by either activating or repressing critical molecular nodes. These include enzymes involved in hormone biosynthesis and degradation, hormone transporters, receptor proteins, signal transduction components, and downstream transcriptional regulators. The temperature responsiveness of the auxin pathway has been linked to the phyB-PIF thermosensory module, suggesting a mechanistic connection between thermal perception and hormonal control. However, how other hormone pathways are directly coupled to temperature sensing remains largely unresolved
Paper: Molecular mechanisms and breeding strategies for heat tolerance in vegetable crops under global warming. Yanlong Li, et al. Hortic Res. 2026 Feb;13(2). PMC12936445, F4
Pathway figure: Regulatory mechanisms of hormone biosynthesis and signaling under high temperature
